One subsystem of OptFlux repository model iOG654, a genome-scale metabolic model of Natronomonas pharaonis: 22 reactions.
The model file names no subsystems; reactions are grouped by the subsystem or pathway that their identifiers have in BiGG, VMH, KEGG or MetaCyc, so a group may be only a fragment of its pathway.

1. L-Valine:2-oxoglutarate aminotransferase
   L-Valine + 2-Oxoglutarate <=> 3-Methyl-2-oxobutanoic acid + L-Glutamate  (intracellular)

2. L-Leucine:2-oxoglutarate aminotransferase
   L-Leucine + 2-Oxoglutarate <=> 4-Methyl-2-oxopentanoate + L-Glutamate  (intracellular)

3. L-Isoleucine:2-oxoglutarate aminotransferase
   L-Isoleucine + 2-Oxoglutarate <=> (3R)-3-Methyl-2-oxopentanoic acid + L-Glutamate  (intracellular)

4. 2.3.1.-
   S-(3-Methylbutanoyl)-dihydrolipoamide + CoA => 3-Methylbutanoyl-CoA + Dihydrolipoamide  (intracellular)

5. 3-Methylbutanoyl-CoA:(acceptor) 2,3-oxidoreductase
   3-Methylbutanoyl-CoA + FAD => 3-Methylcrotonyl-CoA + FADH2  (intracellular)

6. 3-Hydroxyisopentyl-CoA hydro-lyase
   3-Hydroxyisovaleryl-CoA <=> 3-Methylcrotonyl-CoA + H2O  (intracellular)

7. 6.4.1.4
   ATP + 3-Methylcrotonyl-CoA + HCO3- => ADP + Orthophosphate + 3-Methylglutaconyl-CoA + H+  (intracellular)

8. 4.2.1.18
   (S)-3-Hydroxy-3-methylglutaryl-CoA <=> 3-Methylglutaconyl-CoA + H2O  (intracellular)

9. 2.3.1.-
   S-(2-Methylpropanoyl)-dihydrolipoamide + CoA => 2-Methylpropanoyl-CoA + Dihydrolipoamide  (intracellular)

10. 2-Methylpropanoyl-CoA:(acceptor) 2,3-oxidoreductase
   2-Methylpropanoyl-CoA + FAD => 2-Methylprop-2-enoyl-CoA + FADH2  (intracellular)

11. (S)-3-Hydroxyisobutyryl-CoA hydro-lyase
   2-Methylprop-2-enoyl-CoA + H2O => (S)-3-Hydroxyisobutyryl-CoA  (intracellular)

12. 3.1.2.4
   (S)-3-Hydroxyisobutyryl-CoA + H2O => CoA + (S)-3-Hydroxyisobutyrate + H+  (intracellular)

13. 3-Hydroxy-2-methylpropanoate:NAD+ oxidoreductase
   (S)-3-Hydroxyisobutyrate + NAD+ <=> (S)-Methylmalonate semialdehyde + NADH + H+  (intracellular)

14. (S)-Methylmalonate semialdehyde:NAD+ oxidoreductase
   (S)-Methylmalonate semialdehyde + CoA + NAD+ => Propanoyl-CoA + CO2 + NADH  (intracellular)

15. Propanoyl-CoA:carbon-dioxide ligase (ADP-forming)
   ATP + Propanoyl-CoA + HCO3- => ADP + Orthophosphate + (S)-2-Methyl-3-oxopropanoyl-CoA + H+  (intracellular)

16. (R)-2-Methyl-3-oxopropanoyl-CoA 2-epimerase
   (S)-2-Methyl-3-oxopropanoyl-CoA <=> (R)-2-Methyl-3-oxopropanoyl-CoA  (intracellular)

17. (R)-2-Methyl-3-oxopropanoyl-CoA CoA-carbonylmutase
   (R)-2-Methyl-3-oxopropanoyl-CoA <=> Succinyl-CoA  (intracellular)

18. 2.3.1.-
   S-(2-Methylbutanoyl)-dihydrolipoamide + CoA => 2-Methylbutanoyl-CoA + Dihydrolipoamide  (intracellular)

19. 2-Methylbutanoyl-CoA:(acceptor) 2,3-oxidoreductase
   2-Methylbutanoyl-CoA + FAD => 2-Methylbut-2-enoyl-CoA + FADH2  (intracellular)

20. (2S,3S)-3-Hydroxy-2-methylbutanoyl-CoA hydro-liase
   2-Methylbut-2-enoyl-CoA + H2O => (2S,3S)-3-Hydroxy-2-methylbutanoyl-CoA  (intracellular)

21. (2S,3S)-3-Hydroxy-2-methylbutanoyl-CoA:NAD+ oxidoreductase
   (2S,3S)-3-Hydroxy-2-methylbutanoyl-CoA + NAD+ <=> 2-Methylacetoacetyl-CoA + NADH + H+  (intracellular)

22. 2.3.1.16
   CoA + 2-Methylacetoacetyl-CoA => Propanoyl-CoA + Acetyl-CoA  (intracellular)

Subsystem: Valine, leucine and isoleucine degradation